Reaction: L-lysine (MNXM1364268) + L-threonine (MNXM142) + L-phenylalanine (MNXM741664) = Phenylalanyl-Threonyl-Lysine (MNXM744843) + 2 H2O (WATER)
Mass and charge balanced.
Compounds:
- L-lysine (MNXM1364268; chebi:32551), C6H15N2O2, charge 1, SMILES [NH3+]CCCC[C@H]([NH3+])C(=O)[O-]
- L-threonine (MNXM142; chebi:57926), C4H9NO3, charge 0, SMILES C[C@@H](O)[C@H]([NH3+])C(=O)[O-]
- L-phenylalanine (MNXM741664; chebi:58095), C9H11NO2, charge 0, SMILES [NH3+][C@@H](CC1=CC=CC=C1)C(=O)[O-]
- Phenylalanyl-Threonyl-Lysine (MNXM744843; biggM:phethrlys), C19H31N4O5, charge 1, SMILES C[C@@H](O)[C@H](NC(=O)[C@H](N)CC1=CC=CC=C1)C(=O)N[C@H](CCCC[NH3+])C(=O)O
- H2O (WATER; mnx:WATER), H2O, charge 0, SMILES [H]O[H]

The same reaction in each source database:
- BiGG: L-Lysine + L-Phenylalanine + L-Threonine = 2 H2O H2O + Phenylalanyl-Threonyl-Lysine
- VMH: 2 Water + Phenylalanyl-Threonyl-Lysine => L-threonine + L-lysine + L-phenylalanine

Names: Metabolism (Formation/Degradation) of PheThrLys

Source identifiers: BiGG PHETHRLYSr, VMH PHETHRLYSr
MetaNetX MNXR160670
